3-O-methylgallate:oxygen 4,5-oxidoreductase (decyclizing)
KEGG reaction R04280

Equation:
3-O-Methylgallate + Oxygen <=> 2-Pyrone-4,6-dicarboxylate + Methanol

Compounds:
- Oxygen (C00007, O2)
- Methanol (C00132, CH4O)
- 2-Pyrone-4,6-dicarboxylate (C03671, C7H4O6)
- 3-O-Methylgallate (C05616, C8H8O5)

Substrate-product pairs:
- Methanol / 3-O-Methylgallate (RC00233)
- 2-Pyrone-4,6-dicarboxylate / 3-O-Methylgallate (RC02694)

Pathways:
- Aminobenzoate degradation (map00627)
- Microbial metabolism in diverse environments (map01120)

Enzymes:
- protocatechuate 4,5-dioxygenase (EC 1.13.11.8)
- (EC 1.13.11.-)

Orthologs:
- protocatechuate 4,5-dioxygenase, alpha chain (ligA, K04100)
- protocatechuate 4,5-dioxygenase, beta chain (ligB, K04101)
- 3-O-methylgallate 3,4-dioxygenase (desZ, K15065)

Cross-references:
- RHEA: 31130
